MNXR186480: reaction in the MetaNetX namespace

Reaction: Reduced flavin (MNXM728242) + obtusifoliol (MNXM732526) + O2 (MNXM735438) = Flavin (MNXM729101) + 30-hydroxyobtusifoliol (MNXM819103) + H2O (WATER)
Not balanced or not checked.
Compounds:
- Reduced flavin (MNXM728242; seedM:cpd21035), C12H11N4O2*, charge 0, SMILES [*]N1C2=CC(C)=C(C)C=C2NC2C(=O)NC(=O)N=C21
- obtusifoliol (MNXM732526; chebi:17791), C30H50O, charge 0, SMILES C=C(CC[C@@H](C)[C@H]1CC[C@@]2(C)C3=C(CC[C@]12C)[C@@]1(C)CC[C@H](O)[C@@H](C)[C@@H]1CC3)C(C)C
- O2 (MNXM735438; chebi:15379), O2, charge 0, SMILES O=O
- Flavin (MNXM729101; seedM:cpd11630), C12H9N4O2*, charge 0, SMILES [*]N1C2=CC(C)=C(C)C=C2N=C2C(=O)NC(=O)N=C21
- 30-hydroxyobtusifoliol (MNXM819103; metacycM:CPD-21438), C30H50O2, charge 0, SMILES C=C(CC[C@@H](C)[C@H]1CC[C@@]2(CO)C3=C(CC[C@]12C)[C@@]1(C)CC[C@H](O)[C@@H](C)[C@@H]1CC3)C(C)C
- H2O (WATER; mnx:WATER), H2O, charge 0, SMILES [H]O[H]

The same reaction in each source database:
- ModelSEED rxn45749: O2 + Obtusifoliol + Reduced flavin = H2O + H+ + Flavin + 30-hydroxyobtusifoliol
